Relations of Homo sapiens L-arabinose in Recon X, through Pathway Commons
Pathway Commons derived these pairs by rule from the database's reactions. Any PMIDs belong to those reactions, and may not test the pair.

L-arabinose is used to produce L-arabinitol [PMID 9823300, 12071861, 12359133, 15234337].